MNXR178589: RXN4KF-59.c

Reaction: oryzalexin E = ent-sandaracopimaradiene-3alpha-ol
Not balanced or not checked.

The same reaction in each source database:
- ModelSEED rxn28872 (RXN4KF-59.c): ent-sandaracopimaradiene-3alpha-ol = oryzalexin E
